DFGYVAE
Type: peptide

Targets:
hydroxymethylglutaryl-CoA reductase [HMGCR] (inhibitor, competitive; pKi 7.3; human; PMID 20494585)
hydroxymethylglutaryl-CoA reductase [HMGCR] (inhibitor, competitive; pIC50 6.8; human; PMID 20494585)